Trehalose degradation: steps and enzymes across species

Class: Glycan degradation. Curated in 46 organisms.

Members:
- Alpha,alpha-trehalose phosphorylase (EC 2.4.1.64), 2 proteins: alpha,alpha-trehalose + phosphate = beta-D-glucose 1-phosphate + D-glucose

Sub-pathway: D-glucose from alpha,alpha-trehalose
Step 1 of 1:
- Cytoplasmic trehalase (EC 3.2.1.28), 39 proteins: alpha,alpha-trehalose + H2O = alpha-D-glucose + beta-D-glucose
- Trehalase (EC 3.2.1.28), 4 proteins: alpha,alpha-trehalose + H2O = alpha-D-glucose + beta-D-glucose
- Trehalase 1 (EC 3.2.1.28), 1 protein: alpha,alpha-trehalose + H2O = alpha-D-glucose + beta-D-glucose
- Trehalase 2 (EC 3.2.1.28), 1 protein: alpha,alpha-trehalose + H2O = alpha-D-glucose + beta-D-glucose
